omega-saturated C55 dolichol phosphate (cpd32201) in ModelSEED biochemistry

formula C55H93O4P, charge -2, mass 849.311; SMILES C/C(=C/CC/C(C)=C\CC/C(C)=C\CC/C(C)=C\CCC(C)CCOP(=O)([O-])[O-])CC/C=C(/C)CC/C=C(/C)CC/C=C(/C)CC/C=C(\C)CC/C=C(\C)CCCC(C)C; InChIKey KTGSDHZXAKCYHM-LSTWDCEHSA-L

Synonyms: an archeal dolichol phosphate; omega-saturated dolichol phosphate; omega-saturated dolichol-11 phosphate

MetaCyc Archeal-Dolichol-P, CPD-17858

Formed in:
- Protein-L-Asparagine + omega-saturated C55 dolichol phosphate oligosaccharide <=> H+ + Glycoprotein-Asn-oligosaccharides + omega-saturated C55 dolichol phosphate (rxn44207)
- Protein-L-Asparagine + methyl-O-4-beta-D-GlcA-(1->4)-alpha-D-GalA-(1->4)-beta-D-GlcA-(1->4)-beta-D-Glc-DolP <=> H+ + omega-saturated C55 dolichol phosphate + N-tetrasaccharide-protein-H-volcanii (rxn44564)
- beta-D-mannosyl-(C55 omega-saturated dolichyl phosphate) + N-tetrasaccharide-protein-H-volcanii <=> H+ + omega-saturated C55 dolichol phosphate + N-pentasaccharide-protein-H-volcanii (rxn45814)
- Protein-L-Asparagine + 6-(L-threonyl)-2-acetamido-2-deoxy-beta-uronatemannosyl-(1->4)-2,3-diacetamido-2,3-dideoxy-beta-D-uronateglucosyl-(1->3)-N-acetyl-alpha-D-glucosaminyl-(C55 omega-saturated dolichyl phosphate) <=> H+ + omega-saturated C55 dolichol phosphate + N-Glycoprotein-M-voltae (rxn47292)
- Protein-L-Asparagine [inside] + Archaeal-dolichyl-phosphooligosaccharide [inside] <=> H+ [inside] + Glycoprotein-Asn-oligosaccharides [inside] + omega-saturated C55 dolichol phosphate [outside] (rxn59330)
Consumed in:
- GDP-mannose + omega-saturated C55 dolichol phosphate <=> GDP + beta-D-mannosyl-(C55 omega-saturated dolichyl phosphate) (rxn43915, EC 2.4.1.83)
- UDP-N-acetylglucosamine + omega-saturated C55 dolichol phosphate <=> UDP + N-acetyl-alpha-D-glucosaminyl-(C55 omega-saturated dolichyl phosphate) (rxn47138)
- UDP-glucose + omega-saturated C55 dolichol phosphate <=> UDP + beta-D-glucosyl-(C55 omega-saturated dolichyl phosphate) (rxn48400)